Complex: SNW1 complex
Species: Homo sapiens
Database: CORUM
Description: Identified subunits of the SNW1 complex represent components of the spliceosome as well as other nuclear matrix-associated proteins. Evidence was found that the complex couples vitamin D receptor-mediated transcription and RNA splicing.
Functions: nucleus; RNA splicing; positive regulation of DNA-templated transcription
Purification: anti tag coimmunoprecipitation
Reference: PMID 12840015

Subunits (18):
- ABCF2 (ATP binding cassette subfamily F member 2): ATP-binding cassette sub-family F member 2
- CDC5L (cell division cycle 5 like): Cell division cycle 5-like protein
- DDB1 (damage specific DNA binding protein 1): DNA damage-binding protein 1
- DDX23 (DEAD-box helicase 23): Probable ATP-dependent RNA helicase DDX23
- EEF1A1 (eukaryotic translation elongation factor 1 alpha 1): Elongation factor 1-alpha 1
- EEF1G (eukaryotic translation elongation factor 1 gamma): Elongation factor 1-gamma
- EFTUD2 (elongation factor Tu GTP binding domain containing 2): 116 kDa U5 small nuclear ribonucleoprotein component
- HNRNPU (heterogeneous nuclear ribonucleoprotein U): Heterogeneous nuclear ribonucleoprotein U
- HSPA5 (heat shock protein family A (Hsp70) member 5): Endoplasmic reticulum chaperone BiP
- MATR3 (matrin 3): Matrin-3
- MSH2 (mutS homolog 2): DNA mismatch repair protein Msh2
- PFKL (phosphofructokinase, liver type): ATP-dependent 6-phosphofructokinase, liver type
- PRPF8 (pre-mRNA processing factor 8): Pre-mRNA-processing-splicing factor 8
- SFPQ (splicing factor proline and glutamine rich): Splicing factor, proline- and glutamine-rich
- SNRNP200 (small nuclear ribonucleoprotein U5 subunit 200): U5 small nuclear ribonucleoprotein 200 kDa helicase
- SNW1 (SNW domain containing 1): SNW domain-containing protein 1
- TUBB (tubulin beta class I): Tubulin beta chain
- UBR5 (ubiquitin protein ligase E3 component n-recognin 5): E3 ubiquitin-protein ligase UBR5
